Organism: Bacillus subtilis 168
Source: SubtiWiki

Genes in order:
1. spoIIAA (BSU_23470): anti-anti-SigF
2. spoIIAB (BSU_23460): anti-sigma factor, protein serine kinase
3. sigF (BSU_23450): RNA polymerase forespore-specific (early) sigma factor SigF

Repressed by: abrB, sinR
Sigma factor: sigF, sigG, sigH
Activated by: spo0A

Operon: spoIIAA to sigF operon
